mono-(2-ethylhexyl)phthalate (part 2 of 11)
Mus musculus, Comparative Toxicogenomics Database, MeSH C016599

- Melatonin inhibits the reaction [mono-(2-ethylhexyl)phthalate results in increased expression of BAX protein] (PMID 37975621)
- [monoethyl phthalate co-treated with mono-(2-ethylhexyl)phthalate co-treated with mono-isobutyl phthalate co-treated with monoisononylphthalate co-treated with mono-benzyl phthalate] results in increased expression of BAX mRNA (PMID 31884101)
- Ru 360 inhibits the reaction [mono-(2-ethylhexyl)phthalate results in increased expression of BAX protein] (PMID 39307383)
- [mono-(2-ethylhexyl)phthalate co-treated with Tretinoin] results in decreased expression of BCAN mRNA (PMID 36189433)
- Acetylcysteine inhibits the reaction [mono-(2-ethylhexyl)phthalate results in decreased expression of BCL2 mRNA] (PMID 23077170)
- epigallocatechin gallate affects the reaction [mono-(2-ethylhexyl)phthalate affects the expression of BCL2 protein] (PMID 37286014)
- Melatonin inhibits the reaction [mono-(2-ethylhexyl)phthalate results in decreased expression of BCL2 mRNA] (PMID 37975621)
- Melatonin inhibits the reaction [mono-(2-ethylhexyl)phthalate results in decreased expression of BCL2 protein] (PMID 37975621)
- [mono-(2-ethylhexyl)phthalate co-treated with Estradiol] results in decreased expression of BCL2 mRNA (PMID 24412242)
- [monoethyl phthalate co-treated with mono-(2-ethylhexyl)phthalate co-treated with mono-isobutyl phthalate co-treated with monoisononylphthalate co-treated with mono-benzyl phthalate] affects the expression of BCL2 mRNA (PMID 31884101)
- Ru 360 inhibits the reaction [mono-(2-ethylhexyl)phthalate results in decreased expression of BCL2 protein] (PMID 39307383)
- Estradiol affects the reaction [mono-(2-ethylhexyl)phthalate results in decreased expression of BCL2L10 mRNA] (PMID 24412242)
- [monoethyl phthalate co-treated with mono-(2-ethylhexyl)phthalate co-treated with monobutyl phthalate co-treated with monoisononylphthalate co-treated with mono-isobutyl phthalate co-treated with mono-benzyl phthalate] results in increased expression of BCL2L10 mRNA (PMID 33511402)
- [monoethyl phthalate co-treated with mono-(2-ethylhexyl)phthalate co-treated with mono-isobutyl phthalate co-treated with monoisononylphthalate co-treated with mono-benzyl phthalate] results in decreased expression of BCL2L10 mRNA (PMID 31884101)
- GW 6471 inhibits the reaction [mono-(2-ethylhexyl)phthalate results in increased expression of BCL2L11 protein] (PMID 37979351)
- [mono-(2-ethylhexyl)phthalate co-treated with CGA protein] results in increased expression of BCLAF1 protein (PMID 20463053)
- [mono-(2-ethylhexyl)phthalate co-treated with Tretinoin] results in decreased expression of BDNF mRNA (PMID 36189433)
- [monoethyl phthalate co-treated with mono-(2-ethylhexyl)phthalate co-treated with monobutyl phthalate co-treated with monoisononylphthalate co-treated with mono-isobutyl phthalate co-treated with mono-benzyl phthalate] affects the expression of BEAN1 mRNA (PMID 39752319)
- [monoethyl phthalate co-treated with mono-(2-ethylhexyl)phthalate co-treated with monobutyl phthalate co-treated with monoisononylphthalate co-treated with mono-isobutyl phthalate co-treated with mono-benzyl phthalate] affects the expression of BEX4 mRNA (PMID 39752319)
- [mono-(2-ethylhexyl)phthalate co-treated with Tretinoin] results in decreased expression of BFSP2 mRNA (PMID 36189433)
- mono-(2-ethylhexyl)phthalate affects the reaction [[Dexamethasone co-treated with Ascorbic Acid co-treated with beta-glycerophosphoric acid] affects the expression of BGLAP mRNA] (PMID 28921615)
- [mono-(2-ethylhexyl)phthalate co-treated with Tretinoin] results in increased expression of BGLAP3 mRNA (PMID 36189433)
- [monoethyl phthalate co-treated with mono-(2-ethylhexyl)phthalate co-treated with monobutyl phthalate co-treated with monoisononylphthalate co-treated with mono-isobutyl phthalate co-treated with mono-benzyl phthalate] affects the expression of BICC1 mRNA (PMID 39752319)
- [monoethyl phthalate co-treated with mono-(2-ethylhexyl)phthalate co-treated with mono-isobutyl phthalate co-treated with monoisononylphthalate co-treated with mono-benzyl phthalate] results in increased expression of BID mRNA (PMID 31884101)
- [mono-(2-ethylhexyl)phthalate co-treated with Tretinoin] results in increased expression of BIK mRNA (PMID 36189433)
- [mono-(2-ethylhexyl)phthalate co-treated with Tretinoin] results in decreased expression of BLK mRNA (PMID 36189433)
- [monoethyl phthalate co-treated with mono-(2-ethylhexyl)phthalate co-treated with monobutyl phthalate co-treated with monoisononylphthalate co-treated with mono-isobutyl phthalate co-treated with mono-benzyl phthalate] affects the expression of BLM mRNA (PMID 39752319)
- [mono-(2-ethylhexyl)phthalate co-treated with Tretinoin] results in decreased expression of BLNK mRNA (PMID 36189433)
- [mono-(2-ethylhexyl)phthalate co-treated with Tretinoin] results in decreased expression of BMP3 mRNA (PMID 36189433)
- [mono-(2-ethylhexyl)phthalate co-treated with Triiodothyronine] results in increased expression of BMP8B mRNA (PMID 32522588)
- [mono-(2-ethylhexyl)phthalate co-treated with Tretinoin] results in decreased expression of BMPER mRNA (PMID 36189433)
- [monoethyl phthalate co-treated with mono-(2-ethylhexyl)phthalate co-treated with mono-isobutyl phthalate co-treated with monoisononylphthalate co-treated with mono-benzyl phthalate] results in decreased expression of BOK mRNA (PMID 31884101)
- [mono-(2-ethylhexyl)phthalate co-treated with Tretinoin] results in decreased expression of BPIFA6 mRNA (PMID 36189433)
- [mono-(2-ethylhexyl)phthalate co-treated with Tretinoin] results in decreased expression of BPIFB1 mRNA (PMID 36189433)
- [mono-(2-ethylhexyl)phthalate co-treated with Tretinoin] results in decreased expression of BRINP3 mRNA (PMID 36189433)
- [mono-(2-ethylhexyl)phthalate co-treated with Tretinoin] results in increased expression of BTN1A1 mRNA (PMID 36189433)
- [mono-(2-ethylhexyl)phthalate co-treated with Tretinoin] results in increased expression of BTNL9 mRNA (PMID 36189433)
- [monoethyl phthalate co-treated with mono-(2-ethylhexyl)phthalate co-treated with monobutyl phthalate co-treated with monoisononylphthalate co-treated with mono-isobutyl phthalate co-treated with mono-benzyl phthalate] affects the expression of BUB3 mRNA (PMID 39752319)
- [mono-(2-ethylhexyl)phthalate co-treated with Tretinoin] results in decreased expression of C1QL2 mRNA (PMID 36189433)
- [mono-(2-ethylhexyl)phthalate co-treated with Tretinoin] results in decreased expression of C1RB mRNA (PMID 36189433)
- [mono-(2-ethylhexyl)phthalate co-treated with Tretinoin] results in decreased expression of C1S2 mRNA (PMID 36189433)
- [mono-(2-ethylhexyl)phthalate co-treated with Tretinoin] results in increased expression of C2CD4A mRNA (PMID 36189433)
- [mono-(2-ethylhexyl)phthalate co-treated with Tretinoin] results in increased expression of C2CD4C mRNA (PMID 36189433)
- [mono-(2-ethylhexyl)phthalate co-treated with Tretinoin] results in increased expression of C2CD6 mRNA (PMID 36189433)
- [mono-(2-ethylhexyl)phthalate co-treated with Tretinoin] results in decreased expression of CABLES1 mRNA (PMID 36189433)
- [mono-(2-ethylhexyl)phthalate co-treated with Tretinoin] results in decreased expression of CABP1 mRNA (PMID 36189433)
- [mono-(2-ethylhexyl)phthalate co-treated with Tretinoin] results in decreased expression of CADM3 mRNA (PMID 36189433)
- [mono-(2-ethylhexyl)phthalate co-treated with CGA protein] results in increased expression of CALD1 protein (PMID 20463053)
- [mono-(2-ethylhexyl)phthalate co-treated with Tretinoin] results in increased expression of CALN1 mRNA (PMID 36189433)
- [monoethyl phthalate co-treated with mono-(2-ethylhexyl)phthalate co-treated with monobutyl phthalate co-treated with monoisononylphthalate co-treated with mono-isobutyl phthalate co-treated with mono-benzyl phthalate] affects the expression of CALR mRNA (PMID 39752319)
- [mono-(2-ethylhexyl)phthalate co-treated with CGA protein] results in decreased expression of CAMK2A protein (PMID 20463053)
- [mono-(2-ethylhexyl)phthalate co-treated with CGA protein] results in increased expression of CAMK2B protein (PMID 20463053)
- [mono-(2-ethylhexyl)phthalate co-treated with Tretinoin] results in increased expression of CAMK2N1 mRNA (PMID 36189433)
- [mono-(2-ethylhexyl)phthalate co-treated with CGA protein] results in increased expression of CANX mRNA (PMID 20463053)
- [mono-(2-ethylhexyl)phthalate co-treated with Tretinoin] results in increased expression of CAPN6 mRNA (PMID 36189433)
- [mono-(2-ethylhexyl)phthalate co-treated with Tretinoin] results in decreased expression of CAPN8 mRNA (PMID 36189433)
- [mono-(2-ethylhexyl)phthalate co-treated with Tretinoin] results in decreased expression of CAR10 mRNA (PMID 36189433)
- [mono-(2-ethylhexyl)phthalate co-treated with Tretinoin] results in increased expression of CAR11 mRNA (PMID 36189433)
- [mono-(2-ethylhexyl)phthalate co-treated with CGA protein] results in decreased expression of CAR14 mRNA (PMID 20463053)
- [mono-(2-ethylhexyl)phthalate co-treated with Tretinoin] results in decreased expression of CARD11 mRNA (PMID 36189433)
- [mono-(2-ethylhexyl)phthalate co-treated with Tretinoin] results in decreased expression of CARD14 mRNA (PMID 36189433)
- 4-phenylbutyric acid inhibits the reaction [mono-(2-ethylhexyl)phthalate results in increased expression of CASP1 protein] (PMID 37692514)
- Acetylcysteine inhibits the reaction [mono-(2-ethylhexyl)phthalate results in increased expression of CASP1 protein] (PMID 37692514)
- epigallocatechin gallate inhibits the reaction [mono-(2-ethylhexyl)phthalate results in increased expression of CASP1 protein] (PMID 37286014)
- Toyocamycin inhibits the reaction [mono-(2-ethylhexyl)phthalate results in increased expression of CASP1 protein] (PMID 37692514)
- [mono-(2-ethylhexyl)phthalate co-treated with CGA protein] results in increased expression of CASP2 protein (PMID 20463053)
- Acetylcysteine inhibits the reaction [mono-(2-ethylhexyl)phthalate results in increased cleavage of CASP3 protein] (PMID 39307383)
- Melatonin inhibits the reaction [mono-(2-ethylhexyl)phthalate results in increased expression of CASP3 mRNA] (PMID 37975621)
- Melatonin inhibits the reaction [mono-(2-ethylhexyl)phthalate results in increased expression of CASP3 protein] (PMID 37975621)
- [monoethyl phthalate co-treated with mono-(2-ethylhexyl)phthalate co-treated with mono-isobutyl phthalate co-treated with monoisononylphthalate co-treated with mono-benzyl phthalate] results in decreased expression of CASP3 mRNA (PMID 31884101)
- Ru 360 inhibits the reaction [mono-(2-ethylhexyl)phthalate results in increased cleavage of CASP3 protein] (PMID 39307383)
- epigallocatechin gallate inhibits the reaction [mono-(2-ethylhexyl)phthalate results in increased expression of CASP8 protein] (PMID 37286014)
- [FASL protein modified form affects the susceptibility to mono-(2-ethylhexyl)phthalate] which results in increased cleavage of CASP8 protein (PMID 12490136)
- [monoethyl phthalate co-treated with mono-(2-ethylhexyl)phthalate co-treated with mono-isobutyl phthalate co-treated with monoisononylphthalate co-treated with mono-benzyl phthalate] results in decreased expression of CASP8 mRNA (PMID 31884101)
- [monoethyl phthalate co-treated with mono-(2-ethylhexyl)phthalate co-treated with mono-isobutyl phthalate co-treated with monoisononylphthalate co-treated with mono-benzyl phthalate] results in increased expression of CAT mRNA (PMID 31884101)
- [mono-(2-ethylhexyl)phthalate co-treated with Tretinoin] results in decreased expression of CATSPER4 mRNA (PMID 36189433)
- [mono-(2-ethylhexyl)phthalate co-treated with Tretinoin] results in decreased expression of CBLN1 mRNA (PMID 36189433)
- [mono-(2-ethylhexyl)phthalate co-treated with Tretinoin] results in decreased expression of CBLN2 mRNA (PMID 36189433)
- [mono-(2-ethylhexyl)phthalate co-treated with Genistein] results in increased expression of CBR1 mRNA (PMID 34942354)
- [monoethyl phthalate co-treated with mono-(2-ethylhexyl)phthalate co-treated with monobutyl phthalate co-treated with monoisononylphthalate co-treated with mono-isobutyl phthalate co-treated with mono-benzyl phthalate] affects the expression of CCBE1 mRNA (PMID 39752319)
- [mono-(2-ethylhexyl)phthalate co-treated with Tretinoin] results in increased expression of CCDC160 mRNA (PMID 36189433)
- [mono-(2-ethylhexyl)phthalate co-treated with Tretinoin] results in decreased expression of CCDC187 mRNA (PMID 36189433)
- [mono-(2-ethylhexyl)phthalate co-treated with Tretinoin] results in increased expression of CCDC3 mRNA (PMID 36189433)
- [mono-(2-ethylhexyl)phthalate co-treated with Tretinoin] results in decreased expression of CCDC63 mRNA (PMID 36189433)
- [mono-(2-ethylhexyl)phthalate co-treated with Tretinoin] results in decreased expression of CCDC68 mRNA (PMID 36189433)
- [mono-(2-ethylhexyl)phthalate co-treated with Tretinoin] results in increased expression of CCDC88B mRNA (PMID 36189433)
- [mono-(2-ethylhexyl)phthalate co-treated with Tretinoin] results in decreased expression of CCDC92B mRNA (PMID 36189433)
- [mono-(2-ethylhexyl)phthalate co-treated with Tretinoin] results in decreased expression of CCDC9B mRNA (PMID 36189433)
- [monoethyl phthalate co-treated with mono-(2-ethylhexyl)phthalate co-treated with monobutyl phthalate co-treated with monoisononylphthalate co-treated with mono-isobutyl phthalate co-treated with mono-benzyl phthalate] affects the expression of CCK mRNA (PMID 39752319)
- [mono-(2-ethylhexyl)phthalate co-treated with Tretinoin] results in decreased expression of CCL17 mRNA (PMID 36189433)
- [monoethyl phthalate co-treated with mono-(2-ethylhexyl)phthalate co-treated with monobutyl phthalate co-treated with monoisononylphthalate co-treated with mono-isobutyl phthalate co-treated with mono-benzyl phthalate] affects the expression of CCL5 mRNA (PMID 39752319)
- [monoethyl phthalate co-treated with mono-(2-ethylhexyl)phthalate co-treated with mono-isobutyl phthalate co-treated with monoisononylphthalate co-treated with mono-benzyl phthalate] results in decreased expression of CCNA2 mRNA (PMID 31884101)
- [monoethyl phthalate co-treated with mono-(2-ethylhexyl)phthalate co-treated with monobutyl phthalate co-treated with monoisononylphthalate co-treated with mono-isobutyl phthalate co-treated with mono-benzyl phthalate] affects the expression of CCNB1 mRNA (PMID 39752319)
- [monoethyl phthalate co-treated with mono-(2-ethylhexyl)phthalate co-treated with mono-isobutyl phthalate co-treated with monoisononylphthalate co-treated with mono-benzyl phthalate] results in decreased expression of CCNB1 mRNA (PMID 31884101)
- [monoethyl phthalate co-treated with mono-(2-ethylhexyl)phthalate co-treated with mono-isobutyl phthalate co-treated with monoisononylphthalate co-treated with mono-benzyl phthalate] results in decreased expression of CCNB2 mRNA (PMID 31884101)
- Acetylcysteine inhibits the reaction [mono-(2-ethylhexyl)phthalate results in decreased expression of CCND2 mRNA] (PMID 23077170)
- Estradiol inhibits the reaction [mono-(2-ethylhexyl)phthalate results in decreased expression of CCND2 mRNA] (PMID 19874833)
- [mono-(2-ethylhexyl)phthalate co-treated with CGA protein] results in decreased expression of CCND3 protein (PMID 20463053)
- [monoethyl phthalate co-treated with mono-(2-ethylhexyl)phthalate co-treated with mono-isobutyl phthalate co-treated with monoisononylphthalate co-treated with mono-benzyl phthalate] results in decreased expression of CCND3 mRNA (PMID 31884101)
- Acetylcysteine inhibits the reaction [mono-(2-ethylhexyl)phthalate results in decreased expression of CCNE1 mRNA] (PMID 23077170)
- [monoethyl phthalate co-treated with mono-(2-ethylhexyl)phthalate co-treated with mono-isobutyl phthalate co-treated with monoisononylphthalate co-treated with mono-benzyl phthalate] results in decreased expression of CCNE1 mRNA (PMID 31884101)
- [monoethyl phthalate co-treated with mono-(2-ethylhexyl)phthalate co-treated with monobutyl phthalate co-treated with monoisononylphthalate co-treated with mono-isobutyl phthalate co-treated with mono-benzyl phthalate] affects the expression of CCNF mRNA (PMID 39752319)
- mono-(2-ethylhexyl)phthalate inhibits the reaction [[Lipopolysaccharides co-treated with IFNG protein] results in increased expression of CD163 mRNA] (PMID 29718165)
- [mono-(2-ethylhexyl)phthalate co-treated with Tretinoin] results in decreased expression of CD1D2 mRNA (PMID 36189433)
- [mono-(2-ethylhexyl)phthalate co-treated with Tretinoin] results in increased expression of CD22 mRNA (PMID 36189433)
- [monoethyl phthalate co-treated with mono-(2-ethylhexyl)phthalate co-treated with monobutyl phthalate co-treated with monoisononylphthalate co-treated with mono-isobutyl phthalate co-treated with mono-benzyl phthalate] affects the expression of CD24A mRNA (PMID 39752319)
- [mono-(2-ethylhexyl)phthalate co-treated with Tretinoin] results in increased expression of CD27 mRNA (PMID 36189433)
- [mono-(2-ethylhexyl)phthalate co-treated with Tretinoin] results in decreased expression of CD34 mRNA (PMID 36189433)
- mono-(2-ethylhexyl)phthalate inhibits the reaction [[Lipopolysaccharides co-treated with IFNG protein] results in increased expression of CD36 mRNA] (PMID 29718165)
- [mono-(2-ethylhexyl)phthalate co-treated with Tretinoin] results in increased expression of CD38 mRNA (PMID 36189433)
- [mono-(2-ethylhexyl)phthalate co-treated with CGA protein] results in decreased expression of CD40 protein (PMID 20463053)
- [monoethyl phthalate co-treated with mono-(2-ethylhexyl)phthalate co-treated with monobutyl phthalate co-treated with monoisononylphthalate co-treated with mono-isobutyl phthalate co-treated with mono-benzyl phthalate] affects the expression of CD47 mRNA (PMID 39752319)
- [mono-(2-ethylhexyl)phthalate co-treated with Tretinoin] results in decreased expression of CD74 mRNA (PMID 36189433)
- [mono-(2-ethylhexyl)phthalate co-treated with Tretinoin] results in decreased expression of CD86 mRNA (PMID 36189433)
- [mono-(2-ethylhexyl)phthalate co-treated with CGA protein] results in decreased expression of CDC25B protein (PMID 20463053)
- [mono-(2-ethylhexyl)phthalate co-treated with CGA protein] results in decreased expression of CDC27 protein (PMID 20463053)
- [monoethyl phthalate co-treated with mono-(2-ethylhexyl)phthalate co-treated with monobutyl phthalate co-treated with monoisononylphthalate co-treated with mono-isobutyl phthalate co-treated with mono-benzyl phthalate] affects the expression of CDCA8 mRNA (PMID 39752319)
- Lycopene inhibits the reaction [mono-(2-ethylhexyl)phthalate results in decreased expression of CDH1 protein] (PMID 36087924)
- [Lycopene co-treated with mono-(2-ethylhexyl)phthalate] results in decreased expression of CDH2 protein (PMID 36087924)
- Lycopene inhibits the reaction [mono-(2-ethylhexyl)phthalate results in decreased expression of CDH2 protein] (PMID 36087924)
- [mono-(2-ethylhexyl)phthalate co-treated with Tretinoin] results in decreased expression of CDH8 mRNA (PMID 36189433)
- [monoethyl phthalate co-treated with mono-(2-ethylhexyl)phthalate co-treated with monobutyl phthalate co-treated with monoisononylphthalate co-treated with mono-isobutyl phthalate co-treated with mono-benzyl phthalate] affects the expression of CDK1 mRNA (PMID 39752319)
- [mono-(2-ethylhexyl)phthalate co-treated with Tretinoin] results in increased expression of CDK15 mRNA (PMID 36189433)
- [monoethyl phthalate co-treated with mono-(2-ethylhexyl)phthalate co-treated with mono-isobutyl phthalate co-treated with monoisononylphthalate co-treated with mono-benzyl phthalate] results in decreased expression of CDK2 mRNA (PMID 31884101)
- Acetylcysteine inhibits the reaction [mono-(2-ethylhexyl)phthalate results in decreased expression of CDK4 mRNA] (PMID 23077170)
- Estradiol inhibits the reaction [mono-(2-ethylhexyl)phthalate results in decreased expression of CDK4 mRNA] (PMID 19874833)
- [monoethyl phthalate co-treated with mono-(2-ethylhexyl)phthalate co-treated with mono-isobutyl phthalate co-treated with monoisononylphthalate co-treated with mono-benzyl phthalate] results in decreased expression of CDK4 mRNA (PMID 31884101)
- [monoethyl phthalate co-treated with mono-(2-ethylhexyl)phthalate co-treated with mono-isobutyl phthalate co-treated with monoisononylphthalate co-treated with mono-benzyl phthalate] results in increased expression of CDKN1A mRNA (PMID 31884101)
- pifithrin inhibits the reaction [mono-(2-ethylhexyl)phthalate results in increased expression of CDKN1A protein] (PMID 33162236)
- [monoethyl phthalate co-treated with mono-(2-ethylhexyl)phthalate co-treated with mono-isobutyl phthalate co-treated with monoisononylphthalate co-treated with mono-benzyl phthalate] results in decreased expression of CDKN1B mRNA (PMID 31884101)
- [monoethyl phthalate co-treated with mono-(2-ethylhexyl)phthalate co-treated with mono-isobutyl phthalate co-treated with monoisononylphthalate co-treated with mono-benzyl phthalate] results in decreased expression of CDKN1C mRNA (PMID 31884101)
- [monoethyl phthalate co-treated with mono-(2-ethylhexyl)phthalate co-treated with mono-isobutyl phthalate co-treated with monoisononylphthalate co-treated with mono-benzyl phthalate] results in increased expression of CDKN2A mRNA (PMID 31884101)
- [monoethyl phthalate co-treated with mono-(2-ethylhexyl)phthalate co-treated with monobutyl phthalate co-treated with monoisononylphthalate co-treated with mono-isobutyl phthalate co-treated with mono-benzyl phthalate] results in increased expression of CDKN2B mRNA (PMID 33511402)
- [monoethyl phthalate co-treated with mono-(2-ethylhexyl)phthalate co-treated with mono-isobutyl phthalate co-treated with monoisononylphthalate co-treated with mono-benzyl phthalate] results in increased expression of CDKN2B mRNA (PMID 31884101)
- [monoethyl phthalate co-treated with mono-(2-ethylhexyl)phthalate co-treated with mono-isobutyl phthalate co-treated with monoisononylphthalate co-treated with mono-benzyl phthalate] results in decreased expression of CDKN2C mRNA (PMID 31884101)
- [monoethyl phthalate co-treated with mono-(2-ethylhexyl)phthalate co-treated with mono-isobutyl phthalate co-treated with monoisononylphthalate co-treated with mono-benzyl phthalate] affects the expression of CDKN2D mRNA (PMID 31884101)
- [mono-(2-ethylhexyl)phthalate co-treated with Tretinoin] results in increased expression of CDR2L mRNA (PMID 36189433)
- [mono-(2-ethylhexyl)phthalate co-treated with Tretinoin] results in increased expression of CDX1 mRNA (PMID 36189433)
- [mono-(2-ethylhexyl)phthalate co-treated with Tretinoin] results in increased expression of CEBPE mRNA (PMID 36189433)
- [mono-(2-ethylhexyl)phthalate co-treated with Tretinoin] results in increased expression of CELA3B mRNA (PMID 36189433)
- [mono-(2-ethylhexyl)phthalate co-treated with Tretinoin] results in increased expression of CELF4 mRNA (PMID 36189433)
- [monoethyl phthalate co-treated with mono-(2-ethylhexyl)phthalate co-treated with monobutyl phthalate co-treated with monoisononylphthalate co-treated with mono-isobutyl phthalate co-treated with mono-benzyl phthalate] affects the expression of CENPA mRNA (PMID 39752319)
- [monoethyl phthalate co-treated with mono-(2-ethylhexyl)phthalate co-treated with monobutyl phthalate co-treated with monoisononylphthalate co-treated with mono-isobutyl phthalate co-treated with mono-benzyl phthalate] affects the expression of CENPE mRNA (PMID 39752319)
- [monoethyl phthalate co-treated with mono-(2-ethylhexyl)phthalate co-treated with monobutyl phthalate co-treated with monoisononylphthalate co-treated with mono-isobutyl phthalate co-treated with mono-benzyl phthalate] affects the expression of CENPN mRNA (PMID 39752319)
- [monoethyl phthalate co-treated with mono-(2-ethylhexyl)phthalate co-treated with monobutyl phthalate co-treated with monoisononylphthalate co-treated with mono-isobutyl phthalate co-treated with mono-benzyl phthalate] affects the expression of CENPS mRNA (PMID 39752319)
- [monoethyl phthalate co-treated with mono-(2-ethylhexyl)phthalate co-treated with monobutyl phthalate co-treated with monoisononylphthalate co-treated with mono-isobutyl phthalate co-treated with mono-benzyl phthalate] affects the expression of CERS5 mRNA (PMID 39752319)
- [monoethyl phthalate co-treated with mono-(2-ethylhexyl)phthalate co-treated with monobutyl phthalate co-treated with monoisononylphthalate co-treated with mono-isobutyl phthalate co-treated with mono-benzyl phthalate] affects the expression of CFAP144 mRNA (PMID 39752319)
- [mono-(2-ethylhexyl)phthalate co-treated with Tretinoin] results in increased expression of CFAP161 mRNA (PMID 36189433)
- [mono-(2-ethylhexyl)phthalate co-treated with Tretinoin] results in decreased expression of CFAP52 mRNA (PMID 36189433)
- [mono-(2-ethylhexyl)phthalate co-treated with Tretinoin] results in increased expression of CFAP99 mRNA (PMID 36189433)
- [FASL affects the susceptibility to mono-(2-ethylhexyl)phthalate] which affects the expression of CFLAR protein (PMID 20100735)
- [mono-(2-ethylhexyl)phthalate co-treated with CGA protein] affects the expression of CTBP1 protein (PMID 20463053)
- [mono-(2-ethylhexyl)phthalate co-treated with CGA protein] affects the expression of DCTN1 protein (PMID 20463053)
- [mono-(2-ethylhexyl)phthalate co-treated with CGA protein] affects the expression of STAT5A protein (PMID 20463053)
- [mono-(2-ethylhexyl)phthalate co-treated with CGA protein] results in decreased expression of CHD3 protein (PMID 20463053)
- [mono-(2-ethylhexyl)phthalate co-treated with CGA protein] results in decreased expression of CHEK2 protein (PMID 20463053)
- [mono-(2-ethylhexyl)phthalate co-treated with CGA protein] results in decreased expression of CLK1 mRNA (PMID 20463053)
- [mono-(2-ethylhexyl)phthalate co-treated with CGA protein] results in decreased expression of CNTNAP1 protein (PMID 20463053)
- [mono-(2-ethylhexyl)phthalate co-treated with CGA protein] results in decreased expression of COPS3 mRNA (PMID 20463053)
- [mono-(2-ethylhexyl)phthalate co-treated with CGA protein] results in decreased expression of CSNK2A1 protein (PMID 20463053)
- [mono-(2-ethylhexyl)phthalate co-treated with CGA protein] results in decreased expression of CTNNB1 protein (PMID 20463053)
- [mono-(2-ethylhexyl)phthalate co-treated with CGA protein] results in decreased expression of CUL3 protein (PMID 20463053)
- [mono-(2-ethylhexyl)phthalate co-treated with CGA protein] results in decreased expression of DAP3 protein (PMID 20463053)
- [mono-(2-ethylhexyl)phthalate co-treated with CGA protein] results in decreased expression of DLD mRNA (PMID 20463053)
- [mono-(2-ethylhexyl)phthalate co-treated with CGA protein] results in decreased expression of DNM1 protein (PMID 20463053)
- [mono-(2-ethylhexyl)phthalate co-treated with CGA protein] results in decreased expression of DSG2 protein (PMID 20463053)
- [mono-(2-ethylhexyl)phthalate co-treated with CGA protein] results in decreased expression of DTNA protein (PMID 20463053)
- [mono-(2-ethylhexyl)phthalate co-treated with CGA protein] results in decreased expression of E2F1 protein (PMID 20463053)
- [mono-(2-ethylhexyl)phthalate co-treated with CGA protein] results in decreased expression of ECD protein (PMID 20463053)
- [mono-(2-ethylhexyl)phthalate co-treated with CGA protein] results in decreased expression of EIF2AK2 protein (PMID 20463053)
- [mono-(2-ethylhexyl)phthalate co-treated with CGA protein] results in decreased expression of EIF4G2 protein (PMID 20463053)
- [mono-(2-ethylhexyl)phthalate co-treated with CGA protein] results in decreased expression of ENAH protein (PMID 20463053)
- [mono-(2-ethylhexyl)phthalate co-treated with CGA protein] results in decreased expression of EPHX1 protein (PMID 20463053)
- [mono-(2-ethylhexyl)phthalate co-treated with CGA protein] results in decreased expression of EPS8 protein (PMID 20463053)
- [mono-(2-ethylhexyl)phthalate co-treated with CGA protein] results in decreased expression of FCF1 mRNA (PMID 20463053)
- [mono-(2-ethylhexyl)phthalate co-treated with CGA protein] results in decreased expression of FKBP10 protein (PMID 20463053)
- [mono-(2-ethylhexyl)phthalate co-treated with CGA protein] results in decreased expression of FKBP1A protein (PMID 20463053)
- [mono-(2-ethylhexyl)phthalate co-treated with CGA protein] results in decreased expression of FXR2 protein (PMID 20463053)
- [mono-(2-ethylhexyl)phthalate co-treated with CGA protein] results in decreased expression of GMNN mRNA (PMID 20463053)
- [mono-(2-ethylhexyl)phthalate co-treated with CGA protein] results in decreased expression of GPHN protein (PMID 20463053)
- [mono-(2-ethylhexyl)phthalate co-treated with CGA protein] results in decreased expression of HSP90AA1 protein (PMID 20463053)
